Reaction: levopiramadiene-diol (MNXM12103) + NADP(+) (MNXM5) = crocetin dialdehyde (MNXM4535) + NADPH (MNXM738702)
Not balanced or not checked.
Compounds:
- levopiramadiene-diol (MNXM12103; metacycM:CPD-8706), C20H32O2, charge 0, SMILES CC(C)C1=CC[C@H]2C(=C1)CCC1[C@](C)(C(O)O)CCC[C@@]12C
- NADP(+) (MNXM5; chebi:58349), C21H25N7O17P3, charge -3, SMILES NC(=O)C1=CC=C[N+]([C@@H]2O[C@H](COP(=O)([O-])OP(=O)([O-])OC[C@H]3O[C@@H](N4C=NC5=C4N=CN=C5N)[C@H](OP(=O)([O-])[O-])[C@@H]3O)[C@@H](O)[C@H]2O)=C1
- crocetin dialdehyde (MNXM4535; chebi:53166), C20H24O2, charge 0, SMILES C/C(C=O)=C\C=C\C(C)=C\C=C\C=C(C)\C=C\C=C(/C)C=O
- NADPH (MNXM738702; chebi:57783), C21H26N7O17P3, charge -4, SMILES NC(=O)C1=CN([C@@H]2O[C@H](COP(=O)([O-])OP(=O)([O-])OC[C@H]3O[C@@H](N4C=NC5=C4N=CN=C5N)[C@H](OP(=O)([O-])[O-])[C@@H]3O)[C@@H](O)[C@H]2O)C=CC1

The same reaction in each source database:
- ModelSEED: NADP + levopiramadiene-diol = NADPH + 7 H+ + Crocetin dialdehyde

Names: alcohol dehydrogenase [NAD(P)+]; ALCOHOL-DEHYDROGENASE-NADP+-RXN.c.metaexp.CPD-8660_CPD-8706_NADP_NADPH; alcohol dehydrogenase [NAD(P)]; alcohol:NAD(P)+ oxidoreductase; aldehyde reductase (NADPH/NADH); retinal reductase; alcohol dehydrogenase [NAD(P)(+)]
EC numbers: 1.1.1.71 (alcohol dehydrogenase [NAD(P)(+)])
Source identifiers: ModelSEED rxn36214
MetaNetX MNXR181540
